Reaction: ATP + L-serine + L-methionine = ADP + Ser Met + phosphate
Not balanced or not checked.
Compounds:
- ATP (MNXM3; chebi:30616), C10H12N5O13P3, charge -4, SMILES NC1=NC=NC2=C1N=CN2[C@@H]1O[C@H](COP(=O)([O-])OP(=O)([O-])OP(=O)([O-])[O-])[C@@H](O)[C@H]1O
- L-serine (MNXM737787; chebi:33384), C3H7NO3, charge 0, SMILES [NH3+][C@@H](CO)C(=O)[O-]
- L-methionine (MNXM738804; chebi:57844), C5H11NO2S, charge 0, SMILES CSCC[C@H]([NH3+])C(=O)[O-]
- ADP (MNXM40333; chebi:456216), C10H12N5O10P2, charge -3, SMILES NC1=NC=NC2=C1N=CN2[C@@H]1O[C@H](COP(=O)([O-])OP(=O)([O-])[O-])[C@@H](O)[C@H]1O
- Ser Met (MNXM732575; biggM:ser_L_met__L)
- phosphate (MNXM9; chebi:43474), HO4P, charge -2, SMILES [H]OP(=O)([O-])[O-]

The same reaction in each source database:
- BiGG: ADP C10H12N5O10P2 + H+ + Phosphate + Ser Met C8H16N2O4S = ATP C10H12N5O13P3 + L-Methionine + L-Serine

Names: L amino acid ligase Ser Met

Source identifiers: BiGG LAAL21
MetaNetX MNXR145359
